Reaction: S-adenosyl-L-homocysteine (MNXM1102167) + a 5-methylcytosine48 in tRNA (MNXM14906) + H(+) (MNXM1) = S-adenosyl-L-methionine (MNXM1363767) + a cytosine48 in tRNA (MNXM17029)
Mass and charge balanced.
Compounds:
- S-adenosyl-L-homocysteine (MNXM1102167; chebi:57856), C14H20N6O5S, charge 0, SMILES NC1=NC=NC2=C1N=CN2[C@@H]1O[C@H](CSCC[C@H]([NH3+])C(=O)[O-])[C@@H](O)[C@H]1O
- a 5-methylcytosine48 in tRNA (MNXM14906; metacycM:5-Methylcytosine-48-tRNAs), C10H13N3O11P2*2, charge -2, SMILES [*]OP(=O)([O-])OC[C@H]1O[C@@H](N2C=C(C)C(N)=NC2=O)[C@H](O)[C@@H]1OP(=O)([O-])O[*]
- H(+) (MNXM1; mnx:PROTON), H, charge 1, SMILES [H+]
- S-adenosyl-L-methionine (MNXM1363767; chebi:59789), C15H23N6O5S, charge 1, SMILES C[S+](CC[C@H]([NH3+])C(=O)[O-])C[C@H]1O[C@@H](N2C=NC3=C2N=CN=C3N)[C@H](O)[C@@H]1O
- a cytosine48 in tRNA (MNXM17029; metacycM:Cytosine-48-tRNAs), C9H11N3O11P2*2, charge -2, SMILES [*]OP(=O)([O-])OC[C@H]1O[C@@H](N2C=CC(N)=NC2=O)[C@H](O)[C@@H]1OP(=O)([O-])O[*]

The same reaction in each source database:
- MetaCyc: S-adenosyl-L-methionine + a cytosine48 in tRNA => S-adenosyl-L-homocysteine + a 5-methylcytosine48 in tRNA + H+
- ModelSEED: S-Adenosyl-L-methionine + Cytosine-48-tRNAs = S-Adenosyl-homocysteine + H+ + 5-Methylcytosine-48-tRNAs

Names: multisite-specific tRNA:m5C-methyltransferase; RXN-11858.c; S-adenosyl-L-methionine:tRNA (cytosine-C5)-methyltransferase; TRM4 (gene name, gene corresponding to ORF YBL024w); multisite-specific tRNA:(cytosine-C5)-methyltransferase; multisite-specific tRNA:(cytosine-C(5))-methyltransferase
EC numbers: 2.1.1.202 (multisite-specific tRNA:(cytosine-C(5))-methyltransferase)
Source identifiers: MetaCyc RXN-11858, ModelSEED rxn22197
MetaNetX MNXR117197
